Relations of Homo sapiens H2BP1 in Comparative Toxicogenomics Database, through Pathway Commons

H2BP1 is affected by Lactic Acid [PMID 30851411]; aflatoxin B1 [PMID 27153756]; bisphenol A [PMID 29275510]; cisplatin [PMID 27594783]; methylisothiazolinone [PMID 31629900]; sodium arsenite [PMID 24516582].